A lipid-related gene of Homo sapiens (LIPID MAPS Proteome Database).

Summary: This gene encodes retinoic acid receptor beta, a member of the thyroid-steroid hormone receptor superfamily of nuclear transcriptional regulators. This receptor localizes to the cytoplasm and to subnuclear compartments. It binds retinoic acid, the biologically active form of vitamin A which mediates cellular signalling in embryonic morphogenesis, cell growth and differentiation. It is thought that this protein limits growth of many cell types by regulating gene expression. The gene was first identified in a hepatocellular carcinoma where it flanks a hepatitis B virus integration site. Alternate promoter usage and differential splicing result in multiple transcript variants. [provided by RefSeq, Mar 2014]
Disease: Microphthalmia, syndromic, 12 (MCOPS12) [MIM
Function: Receptor for retinoic acid. Retinoic acid receptors bind as heterodimers to their target response elements in response to their ligands, all-trans or 9-cis retinoic acid, and regulate gene expression in various biological processes. The RXR/RAR heterodimers bind to the retinoic acid response elements (RARE) composed of tandem 5'-AGGTCA-3' sites known as DR1-DR5. In the absence or presence of hormone ligand, acts mainly as an activator of gene expression due to weak binding to corepressors. In concert with RARG, required for skeletal growth, matrix homeostasis and growth plate function.
Similarity: Belongs to the nuclear hormone receptor family. NR1 subfamily.
Similarity: Contains 1 nuclear receptor DNA-binding domain.
Subcellular Location: Isoform Beta-1: Nucleus.
Subcellular Location: Isoform Beta-2: Nucleus.
Subcellular Location: Isoform Beta-4: Cytoplasm.
Subunit: Homodimer (By similarity). Heterodimer; with a RXR molecule. Binds DNA preferentially as a RAR/RXR heterodimer (By similarity). Interacts weakly with NCOR2. {ECO
KEGG pathways: Non-small cell lung cancer
GO function: DNA binding (TAS); RNA polymerase II regulatory region sequence-specific DNA binding (IEA); drug binding (IEA); retinoic acid receptor activity (TAS); steroid hormone receptor activity (IEA); zinc ion binding (IEA)
GO process: embryonic digestive tract development (IMP); embryonic eye morphogenesis (IEA); embryonic hindlimb morphogenesis (IEA); gene expression (TAS); glandular epithelial cell development (IEA); growth plate cartilage development (IEA); multicellular organism growth (IEA); negative regulation of apoptotic process (IEA); negative regulation of cartilage development (IEA); negative regulation of cell proliferation (IEA); negative regulation of chondrocyte differentiation (IEA); negative regulation of transcription from RNA polymerase II promoter (IEA); outflow tract septum morphogenesis (IEA); positive regulation of apoptotic process (IEA); positive regulation of cell proliferation (IEA); positive regulation of neuron differentiation (IEA); positive regulation of transcription from RNA polymerase II promoter (IEA); regulation of myelination (IEA); retinal pigment epithelium development (IEA); signal transduction (TAS); striatum development (IEA); transcription initiation from RNA polymerase II promoter (TAS); ureteric bud development (IEA); ventricular cardiac muscle cell differentiation (IEA)
GO component: cytoplasm (IEA); nucleoplasm (TAS); nucleus (IDA)
Domains: Nuclear hormone receptor, ligand-binding; Nuclear hormone receptor, ligand-binding, core; Retinoic acid receptor; Steroid hormone receptor; Zinc finger, NHR/GATA-type; Zinc finger, nuclear hormone receptor-type

Together, these records describe RARB, retinoic acid receptor, beta (Homo sapiens).